heptenophos
Mus musculus, Comparative Toxicogenomics Database, MeSH C014022

Heptenophos results in decreased activity of protein:
- Ache (PMID 15679473)

Interactions in context:
- Trimedoxime inhibits the reaction [heptenophos results in decreased activity of ACHE protein] (PMID 15679473)
